GIP1 (SGD:S000000249)
GO-CAM causal activity model. Organism: Saccharomyces cerevisiae S288C.

Annotated activities:
- GIP1 acts in ascospore wall assembly [PMID 11724821]
- GIP1 has protein phosphatase 1 binding [PMID 9584086]
- GIP1 has protein phosphatase regulator activity [PMID 11724821]
- GIP1 has protein phosphatase regulator activity; occurs in prospore membrane (existence starts and ends during ascospore formation); part of ascospore-type prospore membrane formation [PMID 29046399]
Other statements:
- GIP1 (located in prospore membrane) [PMID 11724821]
- GIP1 (part of protein phosphatase type 1 complex) [PMID 9584086]